Text mining of the figure suggests these Homo sapiens genes: CTSL, NLN, AKR1C4, GZMB, POLR3K, PLAC8

Caption: Biosynthetic pathway of terpenoids. Valuable terpenoids, noncanonical C11 and C16 terpenes are shown. MEP: methylerythritol 4-phosphate; MVA: mevalonate; PT: prenyltransferase; TS: terpene synthase; MT: methyltransferase
Paper: Enhancing structural diversity of terpenoids by multisubstrate terpene synthases. Min Li, et al. Beilstein J Org Chem. 2024;20(NA). PMC11070974, F1
Pathway figure: Biosynthetic pathway of terpenoids
